Regulon: Lysine regulon
Organism: Lactococcus lactis subsp. lactis Il1403
Source: RegPrecise 3
Regulator type: RNA regulatory element
Size: 2 genes in 2 operons
Method: comparative genomics reconstruction; positions are relative to the first gene's start codon
Biological process: Lysine biosynthesis
Effector: Lysine
Regulator family: RF00168
Regulog: Lysine - Streptococcaceae

Regulated operons:
- dapA. Element: AAACAAAATTAGAGG... at -277 (score 65.9). Genes: dapA (L0093): Dihydrodipicolinate synthase (EC 4.2.1.52).
- lysP. Element: ACATCGATAGAGGTC... at -285 (score 98). Genes: lysP (L59950): Lysine-specific permease.
